Organism: Saccharomyces cerevisiae S288C
Source: Saccharomyces Genome Database

Targets (23):
- ARO4 (YBR249C), 3-deoxy-7-phosphoheptulonate synthase ARO4: microarray RNA expression level
- GLK1 (YCL040W), glucokinase: microarray RNA expression level
- YCL042W, uncharacterized protein: microarray RNA expression level
- CHA1 (YCL064C), L-serine/L-threonine ammonia-lyase CHA1: microarray RNA expression level
- GCV1 (YDR019C), glycine decarboxylase subunit T: microarray RNA expression level
- HSP12 (YFL014W), lipid-binding protein HSP12: microarray RNA expression level
- NSR1 (YGR159C), Nsr1p: microarray RNA expression level
- YGR160W: microarray RNA expression level
- BAR1 (YIL015W), aspartyl protease BAR1: microarray RNA expression level
- CWP1 (YKL096W), Cwp1p: microarray RNA expression level
- URA1 (YKL216W), dihydroorotate dehydrogenase: microarray RNA expression level
- PTR2 (YKR093W), Ptr2p: microarray RNA expression level
- SHM2 (YLR058C), glycine hydroxymethyltransferase SHM2: microarray RNA expression level
- BNA5 (YLR231C), kynureninase: microarray RNA expression level
- URA4 (YLR420W), dihydroorotase: microarray RNA expression level
- GCV2 (YMR189W), glycine decarboxylase subunit P: microarray RNA expression level
- FET4 (YMR319C), Fet4p: microarray RNA expression level
- YGP1 (YNL160W), Ygp1p: microarray RNA expression level
- AGA1 (YNR044W), Aga1p: microarray RNA expression level
- COS10 (YNR075W), Cos10p: microarray RNA expression level
- MDH2 (YOL126C), malate dehydrogenase MDH2: microarray RNA expression level
- ENB1 (YOL158C), Enb1p: microarray RNA expression level
- TIR2 (YOR010C), putative GPI-anchored mannoprotein: microarray RNA expression level

Regulator: CSE2
Regulator gene: YNR010W, Cse2p
